Phycodnaviridae DNA-directed RNA polymerase II subunit RPB9
KEGG ortholog K26697

Functional classification:
* KEGG Orthology (KO) > Not Included in Pathway or Brite > Unclassified: genetic information processing > Viral proteins
